# Terpendole G <=> Terpendole B
KEGG reaction R10406

Equation
Terpendole G <=> Terpendole B

Compounds
* Terpendole B (C20528, C27H35NO3)
* Terpendole G (C20586, C28H37NO4)

Substrate-product pairs
* Terpendole B / Terpendole G (RC03244)

Pathways
* Indole diterpene alkaloid biosynthesis (map00403)
* Biosynthesis of secondary metabolites (map01110)
